Text mining of the figure suggests these Homo sapiens genes: ATF3, ATF4, CDK2
Text mining of the figure suggests these Mus musculus genes: Atf3, Atf4, Cdk2

Caption: A schematic representation of the signaling pathway from cisplatin treatment to the induction of apoptosis.
Paper: p53‐independent Noxa induction by cisplatin is regulated by ATF3/ATF4 in head and neck squamous cell carcinoma cells. Kanika Sharma, et al. Mol Oncol. 2018 Jun;12(6):788-798. PMC5983129, F7
Pathway figure: Cisplatin treatment to the induction of apoptosis
